Pathway figure: Iron regulation pathways in S
Paper: Mitochondrial Iron-Sulfur Cluster Activity and Cytosolic Iron Regulate Iron Traffic in Saccharomyces cerevisiae. Joshua D. Wofford, et al. J Biol Chem. 2015 Nov 6;290(45):26968-26977. PMC4646409, F2
Automatic matches of the figure's words to Homo sapiens gene names (unchecked): FTH1

Caption: Iron regulation pathways in S. cerevisiae. ISC assembly in mitochondria is thought to generate a sulfur-based species called X-S that is exported from the organelle, possibly through Atm1. X-S and Fecyt combine in the cytosol to generate a Fe2S2 cluster bridged between two glutaredoxin monomers (red star). This reaction is proposed to be the origin of Dual regulation. In the Aft1/2 signaling pathway (purple symbols) and under iron-sufficient conditions, the cluster is passed to Aft1/2 (via Fra2), which prevents activation of the iron regulon in the nucleus. Under iron-deficient conditions, cluster-free monomeric Aft1/2 activates the iron regulon including the Fet3/Ftr1 importer on the plasma membrane. Cth2, Fet5, and Smf3 are also regulated to control vacuole iron levels. Less is known about Yap signaling pathway (red symbols). An ISC is likely built on an unknown protein and transferred eventually to Yap5. Cluster-bound Yap5 activates Ccc1, which imports cytosolic iron into the vacuoles.
